CCNA2+CDK2
Organism: Homo sapiens
Identifier: complex of P20248_P24941

Regulation collected from pathway and interaction resources:
- CDKN1A (Cyclin-dependent kinase inhibitor 1) inhibits CCNA2+CDK2 [SPIKE; PMID 12383116]
- Signalling regulators without a cited paper, each inhibits CCNA2+CDK2: CDKN1B [KEGG-MEDICUS]

Intercellular roles and location: intracellular